MNXR146416: Serine-tRNA ligase, chloroplast

Reaction: diphosphate (MNXM11) + AMP (MNXM728294) + L-Seryl-tRNA(Ser) (MNXM741350) = ATP (MNXM3) + L-serine (MNXM737787) + a tRNAser (MNXM91028)
Not balanced or not checked.
Compounds:
- diphosphate (MNXM11; chebi:33019), HO7P2, charge -3, SMILES [H]OP(=O)([O-])OP(=O)([O-])[O-]
- AMP (MNXM728294; chebi:456215), C10H12N5O7P, charge -2, SMILES NC1=NC=NC2=C1N=CN2[C@@H]1O[C@H](COP(=O)([O-])[O-])[C@@H](O)[C@H]1O
- L-Seryl-tRNA(Ser) (MNXM741350; biggM:sertrna), C13H17N6O5*, charge 0, SMILES [*]CC1OC(N2C=NC3=C2N=CN=C3N)C(OC(=O)C(N)CO)C1O
- ATP (MNXM3; chebi:30616), C10H12N5O13P3, charge -4, SMILES NC1=NC=NC2=C1N=CN2[C@@H]1O[C@H](COP(=O)([O-])OP(=O)([O-])OP(=O)([O-])[O-])[C@@H](O)[C@H]1O
- L-serine (MNXM737787; chebi:33384), C3H7NO3, charge 0, SMILES [NH3+][C@@H](CO)C(=O)[O-]
- a tRNAser (MNXM91028; metacycM:SER-tRNAs), C28H34N11O21P3*, charge -3, SMILES [*]OP(=O)([O-])OC[C@H]1O[C@@H](N2C=CC(N)=NC2=O)[C@H](O)[C@@H]1OP(=O)([O-])OC[C@H]1O[C@@H](N2C=CC(N)=NC2=O)[C@H](O)[C@@H]1OP(=O)([O-])OC[C@H]1O[C@@H](N2C=NC3=C(N)N=CN=C32)[C@H](O)[C@@H]1O
EC numbers: 6.1.1.11 (serine--tRNA ligase)

The same reaction in each source database:
- BiGG SERTL_h (Serine-tRNA ligase, chloroplast): AMP C10H12N5O7P + Diphosphate + L-Seryl-tRNA(Ser) = ATP C10H12N5O13P3 + L-Serine + TRNA(Ser)
- BiGG SERTRS (Seryl-tRNA synthetase): AMP C10H12N5O7P + Diphosphate + L-Seryl-tRNA(Ser) = ATP C10H12N5O13P3 + L-Serine + TRNA(Ser)
- BiGG SERTRS_1 (Seryl tRNA synthetase): AMP C10H12N5O7P + H+ + Diphosphate + L-Seryl-tRNA(Ser) = ATP C10H12N5O13P3 + L-Serine + TRNA(Ser)
